Reaction: Feruloyl-CoA + Shikimate <-> Coenzyme A + 5-O-Feruloylshikimate (SABIO-RK)

Nicotiana tabacum: shikimate O-hydroxycinnamoyltransferase (EC 2.3.1.133), HST (Q8GSM7). Source: Purification, cloning, and properties of an acyltransferase controlling shikimate and quinate ester intermediates in phenylpropanoid metabolism (PMID 12381722).
  - Feruloyl-CoA + Shikimate => Coenzyme A + 5-O-Feruloylshikimate; tissue stem; rate law Michaelis-Menten; recombinant; pH 6.6, 30 °C; Vmax 1e-08 ± 5e-09 katal g^-1, concentration(unknown compound) 0.008 mg/ml, concentration(Feruloyl-CoA) 2e-05 to 0.0002 M, Km(Feruloyl-CoA) 0.00035 ± 0.0001 M, Vmax/Km(Feruloyl-CoA) 3e-05 katal M^-1 g^-1, concentration(Shikimate) 0.004 M